Exosc4 (MGI:MGI:1923576)
Organism: Mus musculus
Type: Gene Ontology causal activity model

Annotated activities:
- Exosc4 acts causally upstream of or within defense response to virus [GO_REF:0000008]
- Exosc4 has protein binding [PMID 21791617]